# Taurine
Organism: Homo sapiens

Receptors in cell-cell communication lists:
- GLRA1 (Glycine receptor subunit alpha-1): listed by MEBOCOST, MetaLinksDB; metabolite receptor; metabolite activation; score 800
- GLRA2 (Glycine receptor subunit alpha-2): listed by MEBOCOST, MetaLinksDB; metabolite receptor; metabolite activation; score 800
- GLRA3 (Glycine receptor subunit alpha-3): listed by MEBOCOST, MetaLinksDB; metabolite receptor; metabolite activation; score 800
- GLRB (Glycine receptor subunit beta): listed by MEBOCOST, MetaLinksDB; metabolite receptor; metabolite activation; score 829